NAD(+) biosynthesis in Halorhodospira halophila (strain DSM 244 / SL1) (Ectothiorhodospira halophila (strain DSM 244 / SL1))

Class: Cofactor biosynthesis

Sub-pathway: deamido-NAD(+) from nicotinate D-ribonucleotide
Step 1 of 1: Probable nicotinate-nucleotide adenylyltransferase, gene nadD (Hhal_2141), UniProt A1WYZ3, EC 2.7.7.18
  nicotinate beta-D-ribonucleotide + ATP + H(+) = deamido-NAD(+) + diphosphate [RHEA:22860]
  Function: Catalyzes the reversible adenylation of nicotinate mononucleotide (NaMN) to nicotinic acid adenine dinucleotide (NaAD).
  Evidence for the pathway: by sequence model
